# ArgR regulon

Organism: Listeria innocua Clip11262
Source: RegPrecise 3
Regulator type: Transcription factor
Regulation mode: repressor (activator)
Size: 7 genes in 2 operons
Method: comparative genomics reconstruction; positions are relative to the first gene's start codon

Regulated operons:
- argG-argH. Sites: ATGTATTTTTAATCAT at -114 (score 4.5); GTTAATATAAATACAA at -50 (score 4.4); TTGTATATTTATGAAT at -30 (score 4.9). Genes: argG (lin2195): Argininosuccinate synthase (EC 6.3.4.5); argH (lin2196): Argininosuccinate lyase (EC 4.3.2.1).
- argC-argJ-argB-argD-argF. Sites: TTAAATATTAATAAAA at -88 (score 4.2); CATTATAAATATACAT at -62 (score 4.5). Genes: argC (lin1633): N-acetyl-gamma-glutamyl-phosphate reductase (EC 1.2.1.38); argJ (lin1632): Glutamate N-acetyltransferase (EC 2.3.1.35) / N-acetylglutamate synthase (EC 2.3.1.1); argB (lin1631): Acetylglutamate kinase (EC 2.7.2.8); argD (lin1630): Acetylornithine aminotransferase (EC 2.6.1.11); argF (lin1629): Ornithine carbamoyltransferase (EC 2.1.3.3).

Biological process: Arginine biosynthesis
Effector: Arginine
Regulator family: ArgR
Regulator locus tag: lin1404
Regulog: ArgR - Listeriaceae
